# Vasculature, leaf

Organism: Arabidopsis thaliana
Source: GreenCells
Tissue: leaf

Markers from single-cell data (lncRNA) (28):
- STRG.10968
- STRG.5933
- ATHA_LNC000532
- STRG.17604
- STRG.14647
- STRG.10384
- ATHA_LNC000653
- STRG.2890
- AT1G25098 (ncRNA)
- ATHA_LNC000309
- ATHA_LNC000155
- STRG.5095
- STRG.21711
- STRG.8298
- ATHA_LNC000385
- STRG.13682
- ATHA_LNC000030
- AT3G06355 (ncRNA)
- ATHA_LNC000460
- ATHA_LNC000435
- ATHA_LNC000533
- STRG.13113
- STRG.14119
- STRG.10417
- ATHA_LNC000568
- AT1G56612 (ncRNA)
- STRG.14766
- STRG.16689
